Organism: Homo sapiens

Regulation collected from pathway and interaction resources:
AR (Androgen receptor) regulates transcription of [this gene product] [HTRIdb; PMID 20610535]
FOXP3 (Forkhead box protein P3) regulates transcription of [this gene product] [HTRIdb; PMID 20554955]
hsa-miR-15a-5p targets the mRNA of [this gene product] [miRTarBase; PMID 32312841]
Binding partners, no direction known: EZH2 [HINT, InnateDB; PMID 33961781, 34591612, 24457600]; SUZ12 [HINT, InnateDB; PMID 31959557, 33961781, 24457600]

Intercellular roles and location: intracellular

Target: PHF19
Identifier: Q5T6S3
Protein name: PHD finger protein 19